Histidine Metabolism in Shigella flexneri 2002017
Subsystem of iSFxv_1172, a genome-scale metabolic model of Shigella flexneri 2002017. It holds 10 reactions and 9 genes.

1. Phosphoribosylpyrophosphate synthetase, EC 2.7.6.1
   ATP + Alpha-D-Ribose 5-phosphate ⇌ AMP + H+ + 5-Phospho-alpha-D-ribose 1-diphosphate  (cytosol)
   Genes: prs [SFxv_1382]
   MetaNetX MNXR103215

2. ATP phosphoribosyltransferase, EC 2.4.2.17
   ATP + 5-Phospho-alpha-D-ribose 1-diphosphate → Diphosphate + 1-(5-Phosphoribosyl)-ATP  (cytosol)
   Genes: hisG [SFxv_2316]
   Rhea 18476, 18475; KEGG R01071; MetaNetX MNXR96132

3. Phosphoribosyl-ATP pyrophosphatase, EC 3.6.1.31
   H2O + 1-(5-Phosphoribosyl)-ATP → H+ + Diphosphate + 1-(5-Phosphoribosyl)-AMP  (cytosol)
   Genes: hisI [SFxv_2323]
   Rhea 22829, 22828; KEGG R04035; MetaNetX MNXR103155

4. Phosphoribosyl-AMP cyclohydrolase, EC 3.5.4.19
   H2O + 1-(5-Phosphoribosyl)-AMP → 1-(5-Phosphoribosyl)-5-[(5-phosphoribosylamino)methylideneamino]imidazole-4-carboxamide  (cytosol)
   Genes: hisI [SFxv_2323]
   Rhea 20049, 20050; KEGG R04037; MetaNetX MNXR103154

5. 1-(5-phosphoribosyl)-5-[(5-phosphoribosylamino)methylideneamino)imidazole-4-carboxamide isomerase, EC 5.3.1.16
   1-(5-Phosphoribosyl)-5-[(5-phosphoribosylamino)methylideneamino]imidazole-4-carboxamide ⇌ 5-[(5-phospho-1-deoxyribulos-1-ylamino)methylideneamino]-1-(5-phosphoribosyl)imidazole-4-carboxamide  (cytosol)
   Genes: hisA [SFxv_2321]
   Rhea 15471, 15472; KEGG R04640; MetaNetX MNXR103169

6. Imidazole-glycerol-3-phosphate synthase, EC 4.1.3.-, 2.4.2.-
   L-Glutamine + 5-[(5-phospho-1-deoxyribulos-1-ylamino)methylideneamino]-1-(5-phosphoribosyl)imidazole-4-carboxamide → 5-Amino-1-(5-Phospho-D-ribosyl)imidazole-4-carboxamide + D-erythro-1-(Imidazol-4-yl)glycerol 3-phosphate + L-Glutamate + H+  (cytosol)
   Genes: hisH [SFxv_2320] and hisF [SFxv_2322]
   Rhea 24796, 24794; KEGG R04558; MetaNetX MNXR100811

7. Imidazoleglycerol-phosphate dehydratase, EC 4.2.1.19
   D-erythro-1-(Imidazol-4-yl)glycerol 3-phosphate → H2O + 3-(Imidazol-4-yl)-2-oxopropyl phosphate  (cytosol)
   Genes: hisB [SFxv_2319]
   Rhea 11041, 11043; KEGG R03457; MetaNetX MNXR100813

8. Histidinol-phosphate transaminase, EC 2.6.1.9
   L-Glutamate + 3-(Imidazol-4-yl)-2-oxopropyl phosphate → 2-Oxoglutarate + L-Histidinol phosphate  (cytosol)
   Genes: hisC [SFxv_2318]
   Rhea 23747, 23745; KEGG R03243; MetaNetX MNXR95852

9. Histidinol-phosphatase, EC 3.1.3.15
   H2O + L-Histidinol phosphate → L-Histidinol + Phosphate  (cytosol)
   Genes: hisB [SFxv_2319]
   Rhea 14466, 14467; KEGG R03013; MetaNetX MNXR100642

10. Histidinol dehydrogenase, EC 1.1.1.23
   H2O + L-Histidinol + 2 Nicotinamide adenine dinucleotide → 3 H+ + L-Histidine + 2 Nicotinamide adenine dinucleotide - reduced  (cytosol)
   Genes: hisD [SFxv_2317]
   Rhea 20641, 20642; KEGG R01158; MetaNetX MNXR100587